Relations of Homo sapiens YIPF5 in Comparative Toxicogenomics Database, through Pathway Commons
Gene-to-gene relations here were derived automatically, often by joining two papers through a shared chemical. They need not mean that one gene acts on the other.

YIPF5 is affected by 14-Deoxy-11,12-didehydroandrographolide [PMID 22101062]; 2,3,7,8-tetrachlorodibenzodioxine [PMID 21570461, 22298810]; 4,4'-sulfonyldiphenol [PMID 34186270]; CGP 52608 [PMID 28238834]; Delta(9)-tetrahydrocannabinol [PMID 29691375]; Lactic Acid [PMID 30851411]; N(alpha)-methyl-L-tryptophan [PMID 31054353]; Resveratrol [PMID 23557933]; benzo[a]pyrene diol epoxide I [PMID 20018196, 26238291]; bisphenol A [PMID 33376534]; bisphenol F [PMID 34186270]; copper(II) sulfate [PMID 19549813]; cyclosporin A [PMID 20106945]; dicrotophos [PMID 28302478]; doxorubicin [PMID 29803840]; ethyl methanesulfonate [PMID 23649840]; formaldehyde [PMID 23649840]; genistein [PMID 26865667]; ivermectin [PMID 32959892]; methyl methanesulfonate [PMID 23649840]; methylmercury chloride [PMID 28001369]; ozone [PMID 35430440]; valproic acid [PMID 17292431, 23179753, 25979313].
YIPF5 is in a complex with RORA.